leukotriene biosynthesis

Organism: Homo sapiens
Source: HumanCyc (Pathway Commons 12) PWY66-375

Leukotrienes are proinflammatory metabolites of arachidonic acid that activate and amplify innate and adaptive immune responses. They also have roles in pathologic immune responses, mediating contraction of bronchial smooth muscles and chemoattraction of lymphocytes. The enzymes in this pathway are therefore targets for therapeutic intervention in allergic responses (PMID 20097252). Leukotriene B4 (LTB4) is a very potent chemoattractant, while LTC4 stimulates bronchial constriction in asthmatics. Enzymes in this biosynthetic pathway are also targets for cardiovascular therapies. Additional regulatory proteins are also candidate drug targets, such as the 5-lipoxygenase activating protein (FLAP), which has been linked to increased risk for myocardial infarction and stroke (PMID 14770184).
References, PMID: 17623009

Steps in order:

Step 1. arachidonate + oxygen → (6E,8Z,11Z,14Z)-(5s)-5-hydroperoxycosa-6,8,11,14-tetraenoate
Equation: O2 + arachidonate -> (6E,8Z,11Z,14Z)-(5s)-5-hydroperoxycosa-6,8,11,14-tetraenoate
Compartment: cytosol
Catalysed by: 5-LO (ALOX5)
Where:
  (6E,8Z,11Z,14Z)-(5s)-5-hydroperoxycosa-6,8,11,14-tetraenoate = 5(S)-HPETE
References, PMID: 3164719
Next: step 2

Step 2. (6E,8Z,11Z,14Z)-(5s)-5-hydroperoxycosa-6,8,11,14-tetraenoate → leukotriene A4 + H2O
Equation: (6E,8Z,11Z,14Z)-(5s)-5-hydroperoxycosa-6,8,11,14-tetraenoate -> H2O + leukotriene A4
Compartment: cytosol
Catalysed by: 5-LO (ALOX5)
References, PMID: 3164719
Next: step 6, step 3

Step 3. leukotriene A4 + glutathione → leukotriene-C4
Equation: glutathione + leukotriene A4 -> leukotriene-C4
Compartment: cytosol
Catalysed by: leukotriene C4 synthase (EC 4.4.1.20)
Where:
  leukotriene C4 synthase = complex of 2 Leukotriene C4 synthase (LTC4S)
References, PMID: 1454853
Next: step 4

Step 4. leukotriene-C4 + a standard alpha amino acid → a 5-L-glutamyl-L-amino acid + leukotriene-D4
Equation: leukotriene-C4 + a standard alpha amino acid -> leukotriene-D4 + a 5-L-glutamyl-L-amino acid
Compartment: cytosol
Catalysed by: gamma-glutamyltransferase (fragment) (CAA07485) | gamma-glutamyltransferase 5 precursor (HS01949-MONOMER) [membrane] | GGT 3 (GGT3P) | gamma-glutamyltransferase 5 | gamma-glutamyltranspeptidase 2 (fragment) (GGT2P) (EC 2.3.2.2)
Where:
  a standard alpha amino acid = alpha-amino acid
  gamma-glutamyltransferase 5 = complex of gamma-glutamyltransferase 5 large subunit (HS01949-MONOMER), gamma-glutamyltransferase 5 small subunit (HS01949-MONOMER)
References, PMID: 2753893
Next: step 5

Step 5. leukotriene-D4 + H2O → glycine + leukotriene-E4
Equation: leukotriene-D4 + H2O -> gly + leukotriene-E4
Compartment: cytosol
Catalysed by: hRDP | Dipeptidase 2 / LTD4 dipeptidase 2 (EC 3.4.13.19)
Where:
  gly = glycine
  hRDP = complex of 2 hRDP (DPEP1)
  Dipeptidase 2 / LTD4 dipeptidase 2 = complex of 2 Dipeptidase 2 (DPEP2)
References, PMID: 6293969, 12738806

Step 6. leukotriene A4 + H2O → leukotriene B4
Equation: H2O + leukotriene A4 -> leukotriene B4
Compartment: cytosol
Catalysed by: leukotriene A4 hydrolase (LTA4H) (EC 3.3.2.6)
References, PMID: 1897988

Members (9): ALOX5, CAA07485, DPEP1, DPEP2, GGT2P, GGT3P, HS01949-MONOMER, LTA4H, LTC4S